Isocitrate dehydrogenase [NADP] (icd, b1136, UniProt P08200); also called IDH, IDP, NADP(+)-specific ICDH, Oxalosuccinate decarboxylase

Organism: Escherichia coli K-12 MG1655
EC: 1.1.1.42
General function: Involved in magnesium ion binding
Specific function: Isocitrate + NADP(+) = 2-oxoglutarate + CO(2) + NADPH

Metabolites:
alpha-Ketoglutarate; Carbon dioxide; D-threo-Isocitric acid; Hydrogen ion; Isocitric acid; NADP; NADPH; Oxalosuccinic acid; Oxoglutaric acid

Gene Ontology:
Function: binding; catalytic activity; cation binding; ion binding; isocitrate dehydrogenase (NADP+) activity; isocitrate dehydrogenase activity; magnesium ion binding; metal ion binding; NAD or NADH binding; nucleotide binding; oxidoreductase activity; oxidoreductase activity, acting on CH-OH group of donors; oxidoreductase activity, acting on the CH-OH group of donors, NAD or NADP as acceptor
Process: acetyl-CoA catabolic process; acetyl-CoA metabolic process; cellular metabolic process; coenzyme metabolic process; cofactor metabolic process; metabolic process; oxidation reduction; tricarboxylic acid cycle

References:
PMID 9278503, PMID 7761851, PMID 10623532, PMID 11284679, PMID 16738553, PMID 2204109, PMID 2682654, PMID 7819221, PMID 9298646, PMID 8905232, PMID 3112144, PMID 9352899, PMID 18723842